Regulon: FadR regulon
Species: Citrobacter koseri ATCC BAA-895
Database: RegPrecise 3
Biological process: Fatty acid degradation
Effector: Palmitoyl-CoA; Oleoyl-CoA
Regulator family: GntR/Others
Regulator locus tag: CKO_01189
Regulog: FadR - Enterobacteriales
Regulator type: Transcription factor
Regulation mode: activator (repressor)
Size: 13 genes in 11 operons
Method: comparative genomics reconstruction; positions are relative to the first gene's start codon

Regulated operons:
- yebV. Site: AACTGGTCGTACCACAA at -40 (score 4.3). Genes: yebV (CKO_01137): hypothetical protein.
- iclR. Site: CACTCCTCCGATCAGTG at -84 (score 3.8). Genes: iclR (CKO_03903): Acetate operon transcriptional repressor, IclR family.
- fadE. Site: AAGTGGTCAGACCTCCT at -39 (score 4.5). Genes: fadE (CKO_02965): Acyl-CoA dehydrogenase, short-chain specific (EC 1.3.99.2).
- fadH. Site: AACTCATCCGACCACAT at -46 (score 4.9). Genes: fadH (CKO_04487): 2,4-dienoyl-CoA reductase [NADPH] (EC 1.3.1.34).
- fadI-fadJ. Site: ATCAGGTCAGACCACTT at -43 (score 5.1). Genes: fadI (CKO_00448): FadI component of anaerobic fatty acid oxidation complex; fadJ (CKO_00449): FadJ component of anaerobic fatty acid oxidation complex.
- fadB-fadA. Site: ATCTGGTATGACCAGAT at -42 (score 5.1). Genes: fadB (CKO_00188): fatty oxidation complex, alpha subunit FadB; fadA (CKO_00187): fatty oxidation complex, beta subunit FadA.
- fadL. Sites: AGCTGGTCAGACCTATA at -120 (score 4.2); CACTGGTCTGATTTCTC at -96 (score 4.4). Genes: fadL (CKO_00446): Long-chain fatty acid transport protein.
- fabA. Site: AACTGATCGGACTTGTT at -74 (score 4.5). Genes: fabA (CKO_02114): 3-hydroxydecanoyl-[acyl-carrier-protein] dehydratase (EC 4.2.1.60).
- fadM. Site: ATGAGGTCATACCAGTT at -59 (score 4.4). Genes: fadM (CKO_02717): Long-chain acyl-CoA thioesterase FadM (EC=3.1.2.-).
- fadR. Site: GTCTGGTATGATGAGTG at 9 (score 3.8). Genes: fadR (CKO_01189): Transcriptional regulator for fatty acid degradation FadR, GntR family.
- fabB. Site: GGCTGATCGGACTTGTT at -83 (score 3.3). Genes: fabB (CKO_00462): 3-oxoacyl-(acyl carrier protein) synthase.
